MNXR202787: reaction in the MetaNetX namespace

Reaction: 9-hydroxy-octadecanoate (MNXM104659) + a triacylglycerol (MNXM732992) = a 2,3-diacyl-sn-glycerol (MNXM145587) + 9-(acyloxy)-octadecanoate (MNXM1561309)
Not balanced or not checked.
Compounds:
- 9-hydroxy-octadecanoate (MNXM104659; chebi:136286), C18H35O3, charge -1, SMILES CCCCCCCCCC(O)CCCCCCCC(=O)[O-]
- a triacylglycerol (MNXM732992; chebi:17855), C6H5O6*3, charge 0, SMILES [*]C(=O)OCC(COC([*])=O)OC([*])=O
- a 2,3-diacyl-sn-glycerol (MNXM145587; chebi:75524), C5H6O5*2, charge 0, SMILES [*]C(=O)OC[C@@H](CO)OC([*])=O
- 9-(acyloxy)-octadecanoate (MNXM1561309; chebi:228230), C19H34O4*, charge -1, SMILES [*]C(=O)OC(CCCCCCCCC)CCCCCCCC(=O)[O-]

The same reaction in each source database:
- Rhea 77983: 9-hydroxy-octadecanoate + a triacylglycerol = 9-(acyloxy)-octadecanoate + a 2,3-diacyl-sn-glycerol
